MNXR167412: reaction in the MetaNetX namespace

Reaction: 1-dodecanoyl-2-(9Z)-octadecenoyl-sn-glycerol + CoA = (9Z)-octadecenoyl-CoA + 1-dodecanoylglycerol
Mass and charge balanced.

The same reaction in each source database:
- Rhea 38115: 1-dodecanoylglycerol + (9Z)-octadecenoyl-CoA = 1-dodecanoyl-2-(9Z-octadecenoyl)-glycerol + CoA
